Drug: Tedisamil (USAN)
KEGG drug D06652

Properties
* Formula: C19H32N2
* Exact mass: 288.2565
* Mol weight: 288.47

Efficacy
* Antiarrhythmic, Potassium channel blocker

Targets
* KCNA1

Interactions
* Drug interaction

Class
* Cardiovascular agent
* DG01653  Antiarrhythmics
* DG01648  Class III antiarrhythmic agent

Classification
* Anatomical Therapeutic Chemical (ATC) classification > C CARDIOVASCULAR SYSTEM > C01 CARDIAC THERAPY > C01B ANTIARRHYTHMICS, CLASS I AND III > C01BD Antiarrhythmics, class III > C01BD06 Tedisamil
* Drug groups > Cardiovascular agent > DG01653  Antiarrhythmics > DG01648  Class III antiarrhythmic agent > DG00206  Tedisamil
* Target-based classification of drugs > Ion channels > Voltage-gated ion channels > Potassium channels > KCNA1

Comment
* ATC code: C01BD06
* Chemical structure group: DG00206

Cross-references
* CAS: 90961-53-8
* PubChem: 47208303
* ChEBI: 134747
* LigandBox: D06652
* NIKKAJI: J346.050I
